Left side:
- pentadecanoyl-CoA [pentadecanoyl-CoA(4−)]: CHEBI:74309; formula C36H60N7O17P3S, charge -4; SMILES CCCCCCCCCCCCCCC(=O)SCCNC(=O)CCNC(=O)[C@H](O)C(C)(C)COP(=O)([O-])OP(=O)([O-])OC[C@H]1O[C@@H](n2cnc3c(N)ncnc32)[C@H](O)[C@@H]1OP(=O)([O-])[O-]
- oxidized [electron-transfer flavoprotein]: GENERIC:10685; reactive part FAD (CHEBI:57692)
- H(+) [hydron]: CHEBI:15378; formula H, charge 1; SMILES [H+]
Right side:
- (2E)-pentadecenoyl-CoA [trans-2-pentadecenoyl-CoA(4−)]: CHEBI:77545; formula C36H58N7O17P3S, charge -4; SMILES CCCCCCCCCCCC/C=C/C(=O)SCCNC(=O)CCNC(=O)[C@H](O)C(C)(C)COP(=O)([O-])OP(=O)([O-])OC[C@H]1O[C@@H](n2cnc3c(N)ncnc32)[C@H](O)[C@@H]1OP(=O)([O-])[O-]
- reduced [electron-transfer flavoprotein]: GENERIC:10686; reactive part FADH2 (CHEBI:58307)
Reaction SMILES (left to right): CCCCCCCCCCCCCCC(=O)SCCNC(=O)CCNC(=O)[C@H](O)C(C)(C)COP(=O)([O-])OP(=O)([O-])OC[C@H]1O[C@@H](N2C=NC3=C2N=CN=C3N)[C@H](O)[C@@H]1OP(=O)([O-])[O-].CC1=CC2=C(C=C1C)N(C[C@H](O)[C@H](O)[C@H](O)COP(=O)([O-])OP(=O)([O-])OC[C@H]1O[C@@H](N3C=NC4=C3N=CN=C4N)[C@H](O)[C@@H]1O)C1=NC(=O)[N-]C(=O)C1=N2.[H+]>>CCCCCCCCCCCC/C=C/C(=O)SCCNC(=O)CCNC(=O)[C@H](O)C(C)(C)COP(=O)([O-])OP(=O)([O-])OC[C@H]1O[C@@H](N2C=NC3=C2N=CN=C3N)[C@H](O)[C@@H]1OP(=O)([O-])[O-].CC1=CC2=C(C=C1C)N(C[C@H](O)[C@H](O)[C@H](O)COP(=O)([O-])OP(=O)([O-])OC[C@H]1O[C@@H](N3C=NC4=C3N=CN=C4N)[C@H](O)[C@@H]1O)C1=C(N2)C(=O)NC(=O)N1
Status: approved, chemically balanced.

Enzymes curated in Swiss-Prot (3 proteins, 3 organisms):
- Homo sapiens (Human): ACAD9, Complex I assembly factor ACAD9, mitochondrial (Q9H845; physiological direction left-to-right; experimental; PMID:16020546, PMID:24158852)
- Mus musculus (Mouse): Acad9, Complex I assembly factor ACAD9, mitochondrial (Q8JZN5; physiological direction left-to-right; by similarity)
- Rattus norvegicus (Rat): Acad9, Complex I assembly factor ACAD9, mitochondrial (B1WC61; physiological direction left-to-right; by similarity)

Literature: PMID:16020546

These participants make up RHEA:48204: pentadecanoyl-CoA + oxidized [electron-transfer flavoprotein] + H(+) = (2E)-pentadecenoyl-CoA + reduced [electron-transfer flavoprotein]
